EC 1.1.1.361: glucose-6-phosphate 3-dehydrogenase (BRENDA)
Reaction: D-glucose 6-phosphate + NAD+ = 3-dehydro-D-glucose 6-phosphate + NADH + H+
Class: Oxidoreductases > Acting on the CH-OH group of donors > With NAD+ or NADP+ as acceptor
Synonyms: G6P 3-dehydrogenase, ntdC, yhjJ
BRENDA pathways: kanosamine biosynthesis II
MetaCyc pathways: kanosamine biosynthesis II

Protein:
- Bacillus subtilis [Vetter 2013]
- ntdC (O07564); Bacillus subtilis, Bacillus subtilis 168 [BRENDA reference 762545, Vetter 2017]

Reaction and mechanism:
- D-glucose 6-phosphate + NAD+ = 3-dehydro-D-glucose 6-phosphate + NADH + H+ (NtdC follows a random sequential mechanism, consistent with our product inhibition. The equilibrium position of the NtdC-catalyzed reaction greatly favors G6P, and the rate of 3-dehydro-D-glucose 6-phosphate formation at neutral pH is very low, under more favorable basic conditions, the product of the reaction is unstable); Bacillus subtilis [Vetter 2017]

Natural substrates and products:
- D-glucose 6-phosphate + NAD+ -> 3-dehydro-D-glucose 6-phosphate + NADH + H+; Bacillus subtilis, Bacillus subtilis 168 [BRENDA reference 762545, Vetter 2017]
- D-glucose 6-phosphate + NAD+ -> 3-dehydro-D-glucose 6-phosphate + NADH + H+ (the enzyme catalyzes the first step in kanosamine biosynthesis); Bacillus subtilis [Vetter 2017]

Substrates and products:
- no substrate: UDP-glucose; Bacillus subtilis [Vetter 2013]
- the NtdC-catalyzed reaction is unusual because 3-oxo-D-glucose 6-phosphate undergoes rapid ring opening, resulting in a 1,3-dicarbonyl compound that is inherently unstable due to enolate formation. Synthesis of carbocyclic G6P analogues by two routes, one based upon the Ferrier II rearrangement to generate the carbocycle and one based upon a Claisen rearrangement. Both pseudo-anomers of carbaglucose 6-phosphate (C6P) are synthesized using the Ferrier approach, and activity assays reveal that the pseudo-alpha-anomer is a good substrate for NtdC, while the pseudo-beta-anomer and the open-chain analogue, sorbitol 6-phosphate (S6P), are not substrates. A more efficient synthesis of alpha-C6P is achieved using the Claisen rearrangement approach, which allows for a thorough evaluation of the NtdC-catalyzed oxidation of alpah-C6P; Bacillus subtilis, Bacillus subtilis 168 [BRENDA reference 762545]
- under alkaline conditions, the product is not stable because of ring opening followed by deprotonation of the 1,3-dicarbonyl compound. Hydride transfer from carbon 3 is partially rate-limiting in the enzymatic reaction, and deuterium substitution on carbon 2 has no significant effect on the enzymatic reaction but lowers the rate of deprotonation of 3-dehydro-D-glucose 6-phosphate 4fold. Kinetics of the NtdC catalyzed reaction in the presence of the next enzyme in the pathway, NtdA. As the amount of NtdA is increased, the rate of the NtdC reaction also increases up to a maximum when NtdA exceeds a 20:1 molar ratio relative to NtdC. No change in the pH-rate profile for the coupled reaction is observed compared to that of the uncoupled assay; Bacillus subtilis, Bacillus subtilis 168 [Vetter 2017]
- carbaglucose 6-phosphate + NAD+ -> ? + NADH + H+; Bacillus subtilis, Bacillus subtilis 168 [BRENDA reference 762545]
- D-glucose + NAD+ -> 3-dehydro-D-glucose + NADH + H+ (poor substrate); Bacillus subtilis [Vetter 2013]
- D-glucose 6-phosphate + NAD+ -> 3-dehydro-D-glucose 6-phosphate + NADH + H+; Bacillus subtilis [Vetter 2013]
- D-glucose 6-phosphate + NAD+ -> 3-dehydro-D-glucose 6-phosphate + NADH + H+ (the alpha-anomer form is the substrate for the enzyme. Kinetics of NtdC by itself and with the next enzyme in the pathway, NtdA, which converts 3-oxo-D-glucose 6-phosphate to kanosamine 6-phosphate through a glutamate-coupled PLP-dependent transamination, have shown that the equilibrium of both the NtdC reaction and the NtdC-NtdA-coupled reaction lies heavily toward D-glucose 6-phosphate); Bacillus subtilis, Bacillus subtilis 168 [BRENDA reference 762545]
- D-glucose 6-phosphate + NAD+ -> 3-dehydro-D-glucose 6-phosphate + NADH + H+ (the enzyme obeys a random sequential mechanism, with nearly equal Km values for NAD+ and D-glucose 6-phosphate); Bacillus subtilis [Vetter 2017]
- inositol + NAD+ -> ? + NADH + H+ (poor substrate); Bacillus subtilis [Vetter 2013]

Cofactors:
- no cofactor: NADP+; Bacillus subtilis [Vetter 2013]
- NAD+; Bacillus subtilis [BRENDA reference 762545, Vetter 2017]
- NAD+ (highly specific); Bacillus subtilis [Vetter 2013]

Inhibitors (-):
- 3-dehydro-D-glucose 6-phosphate and L-glutamate do not inhibit the NtdC reaction at concentrations in significant excess of those of the substrates; Bacillus subtilis [Vetter 2017]
- NAD+; Bacillus subtilis [Vetter 2017]
- NADH (competitive product inhibition); Bacillus subtilis [Vetter 2017]
- NADH (product inhibition); Bacillus subtilis [BRENDA reference 762545]

Ki:
- 0.0009 mM for NAD+ (pH 9.5, 25°C); Bacillus subtilis [Vetter 2017]
- 0.2 mM for NADH (pH 9.5, 25°C, recombinant enzyme NtdC); Bacillus subtilis [BRENDA reference 762545]
- 0.85 mM for NADH (pH 9.5, 25°C, recombinant enzyme NtdC coupled to enzyme NtdA); Bacillus subtilis [Vetter 2017]
- 0.9 mM for NADH (pH 9.5, 25°C, recombinant enzyme NtdC); Bacillus subtilis [Vetter 2017]

KM:
- kinetic analysis and mechanism, kinetic isotope effects, overview; Bacillus subtilis [Vetter 2017]
- steady-state kinetics. Kinetics of NtdC by itself and with the next enzyme in the pathway, NtdA, which converts 3-oxo-D-glucose 6-phosphate to kanosamine 6-phosphate through a glutamate-coupled PLP-dependent transamination, have shown that the equilibrium of both the NtdC reaction and the NtdC-NtdA-coupled reaction lies heavily toward D-glucose 6-phosphate; Bacillus subtilis [BRENDA reference 762545]
- 0.04 mM for NAD+ (pH 9.5, 25°C); Bacillus subtilis [Vetter 2017]
- 0.04 mM for NAD+ (pH 9.5, 25°C, recombinant enzyme NtdC); Bacillus subtilis [Vetter 2017]
- 0.043 mM for D-glucose 6-phosphate (pH 9.5, 25°C); Bacillus subtilis [Vetter 2017]
- 0.043 mM for D-glucose 6-phosphate (pH 9.5, 25°C, recombinant enzyme NtdC); Bacillus subtilis [Vetter 2017]
- 0.045 mM for D-glucose 6-phosphate (pH 9.5, 25°C, recombinant enzyme NtdC coupled to enzyme NtdA); Bacillus subtilis [Vetter 2017]
- 0.047 mM for NAD+ (pH 9.5, 25°C, recombinant enzyme NtdC coupled to enzyme NtdA); Bacillus subtilis [Vetter 2017]
- 0.48 mM for NAD+ (pH 9.5, 25°C, recombinant enzyme NtdC); Bacillus subtilis [BRENDA reference 762545]
- 1.9 mM for D-glucose 6-phosphate (pH 9.5, 25°C, recombinant enzyme NtdC); Bacillus subtilis [BRENDA reference 762545]

kcat:
- 2 s-1 for D-glucose 6-phosphate (pH 9.5, 25°C, recombinant enzyme NtdC); Bacillus subtilis [BRENDA reference 762545]
- 2 s-1 for NAD+ (pH 9.5, 25°C, recombinant enzyme NtdC); Bacillus subtilis [BRENDA reference 762545]
- 4.1 s-1 for D-glucose 6-phosphate (pH 9.5, 25°C); Bacillus subtilis [Vetter 2017]
- 4.1 s-1 for D-glucose 6-phosphate (pH 9.5, 25°C, recombinant enzyme NtdC); Bacillus subtilis [Vetter 2017]
- 4.1 s-1 for NAD+ (pH 9.5, 25°C); Bacillus subtilis [Vetter 2017]
- 4.1 s-1 for NAD+ (pH 9.5, 25°C, recombinant enzyme NtdC); Bacillus subtilis [Vetter 2017]
- 5.8 s-1 for D-glucose 6-phosphate (pH 9.5, 25°C, recombinant enzyme NtdC coupled to enzyme NtdA); Bacillus subtilis [Vetter 2017]
- 5.8 s-1 for NAD+ (pH 9.5, 25°C, recombinant enzyme NtdC coupled to enzyme NtdA); Bacillus subtilis [Vetter 2017]

kcat/KM:
- 1.05 mM-1 s-1 for D-glucose 6-phosphate (pH 9.5, 25°C, recombinant enzyme NtdC); Bacillus subtilis [BRENDA reference 762545]
- 100 mM-1 s-1 for NAD+ (pH 9.5, 25°C); Bacillus subtilis [Vetter 2017]
- 102.5 mM-1 s-1 for NAD+ (pH 9.5, 25°C, recombinant enzyme NtdC); Bacillus subtilis [Vetter 2017]
- 123.4 mM-1 s-1 for NAD+ (pH 9.5, 25°C, recombinant enzyme NtdC coupled to enzyme NtdA); Bacillus subtilis [Vetter 2017]
- 128.9 mM-1 s-1 for D-glucose 6-phosphate (pH 9.5, 25°C, recombinant enzyme NtdC coupled to enzyme NtdA); Bacillus subtilis [Vetter 2017]
- 4.17 mM-1 s-1 for NAD+ (pH 9.5, 25°C, recombinant enzyme NtdC); Bacillus subtilis [BRENDA reference 762545]
- 95.35 mM-1 s-1 for D-glucose 6-phosphate (pH 9.5, 25°C, recombinant enzyme NtdC); Bacillus subtilis [Vetter 2017]
- 96 mM-1 s-1 for D-glucose 6-phosphate (pH 9.5, 25°C); Bacillus subtilis [Vetter 2017]

Function:
- evolution (the requirement for the alpha-anomer as substrate indicates that NtdC and NtdA, the subsequent enzyme in the pathway, have co-evolved to recognize the alpha-anomer in order to avoid mutarotation between enzymatic steps); Bacillus subtilis [BRENDA reference 762545]
- metabolism (NtdC is an NAD-dependent dehydrogenase that catalyzes the conversion of glucose 6-phosphate (G6P) to 3-oxoglucose 6-phosphate, the first step in kanosamine biosynthesis in Bacillus subtilis and other closely-related bacteria. Kanosamine biosynthesis in Bacillus subtilis, overview); Bacillus subtilis [BRENDA reference 762545]
- metabolism (glucose-6-phosphate 3-dehydrogenase (NtdC) catalyzes the oxidation of glucose 6-phosphate by NtdC is the first step in kanosamine biosynthesis); Bacillus subtilis [Vetter 2017]
- metabolism (the enzyme catalyzes the first step in kanosamine biosynthesis); Bacillus subtilis [Vetter 2017]
- physiological function (glucose-6-phosphate 3-dehydrogenase (NtdC) is an NAD-dependent oxidoreductase encoded in the NTD operon of Bacillus subtilis); Bacillus subtilis [Vetter 2017]
- physiological function (the ntd operon is essential for biosynthesis of the unusual disaccharide 3,3'-neotrehalosadiamine. The enzymes catalyze the biosynthesis of kanosamine from D-glucose 6-phosphate. NtdC is a D-glucose-6-phosphate-3-dehydrogenase, NtdA is a pyridoxal phosphate-dependent 3-oxo-glucose-6-phosphate:glutamate aminotransferase, and NtdB is a kanosamine-6-phosphate phosphatase); Bacillus subtilis [Vetter 2013]

pH optimum:
- 9.5; Bacillus subtilis [BRENDA reference 762545, Vetter 2017]
- 9.5 (the NtdC-catalyzed reaction is very slow at low and neutral pH, and its rate increases to a maximum near pH 9.5. However, under alkaline conditions, the product is not stable because of ring opening followed by deprotonation of the 1,3-dicarbonyl compound); Bacillus subtilis [Vetter 2017]

Temperature optimum:
- 25 °C (assay at); Bacillus subtilis [BRENDA reference 762545, Vetter 2017]

Cloning:
- expression in Escherichia coli; Bacillus subtilis [Vetter 2013]
- expression in Escherichia coli BL21(DE3); Bacillus subtilis [Vetter 2017]
- gene ntdC, recombinant expression in Escherichia coli BL21(DE3) Gold; Bacillus subtilis [Vetter 2017]

Names used:
- G6P 3-dehydrogenase; Bacillus subtilis [BRENDA reference 762545, Vetter 2017]
- ntdC; Bacillus subtilis [Vetter 2013, BRENDA reference 762545, Vetter 2017]
- yhjJ; Bacillus subtilis [Vetter 2013]

References:
[Vetter 2013] Vetter, N.D.; Langill, D.M.; Anjum, S.; Boisvert-Martel, J.; Jagdhane, R.C.; Omene, E.; Zheng, H.; van Straaten, K.E.; Asiamah, I.; Krol, E.S.; Sanders, D.A.; Palmer, D.R. A previously unrecognized kanosamine biosynthesis pathway in Bacillus subtilis (2013), J. Am. Chem. Soc., 135, 5970-5973.
[BRENDA reference 762545] BRENDA reference 762545 
[Vetter 2017] Vetter, N.D.; Palmer, D.R.J. Simultaneous measurement of glucose-6-phosphate 3-dehydrogenase (NtdC) catalysis and the nonenzymatic reaction of its product kinetics and isotope effects on the first step in kanosamine biosynthesis (2017), Biochemistry, 56, 2001-2009 .